dTDP-3-oxo-6-deoxy-alpha-D-glucose (cpd04021) in ModelSEED biochemistry

formula C16H22N2O15P2, charge -2, mass 544.0; SMILES Cc1cn([C@H]2C[C@H](O)[C@@H](COP(=O)([O-])OP(=O)([O-])O[C@H]3O[C@H](C)[C@@H](O)C(=O)[C@H]3O)O2)c(=O)[nH]c1=O; InChIKey GTUIYEAZCHHLMA-BGLXAFIRSA-L

Synonyms: 3,6-Dideoxy-3-oxo-dTDP-D-glucose; TDP-3-keto-6-deoxy--alphaD-glucose; TDP-3-oxo-6-deoxy--alphaD-glucose; dTDP-3-dehydro-6-deoxy-alpha-D-glucopyranose; dTDP-3-dehydro-6-deoxy-alpha-D-glucose; dTDP-3-keto-6-deoxy-alpha-D-glucose(2-); dTDP-3-oxo-6-deoxy--alphaD-glucose; dTDP-3-oxo-6-deoxy-D-glucose

KEGG C11908; MetaCyc CPD-13841; ChEBI 63269

Formed in:
- dTDP-4-oxo-6-deoxy-D-glucose <=> dTDP-3-oxo-6-deoxy-alpha-D-glucose (rxn03806, EC 5.3.2.4)
- dTDP-3-oxo-4,6-dideoxy-alpha-D-glucose => dTDP-3-oxo-6-deoxy-alpha-D-glucose (rxn03812)
- 2-Oxoglutarate + dTDP-3-amino-3,6-dideoxy-alpha-D-glucopyranose <=> L-Glutamate + dTDP-3-oxo-6-deoxy-alpha-D-glucose (rxn23191, EC 2.6.1.89)
Consumed in:
- L-Glutamate + dTDP-3-oxo-6-deoxy-alpha-D-glucose <=> 2-Oxoglutarate + dTDP-3-amino-3,6-dideoxy-D-glucose (rxn39717)